Pathway figure: Pathways involved in BCC pathogenesis
Paper: Basal Cell Carcinoma: From Pathophysiology to Novel Therapeutic Approaches. Luca Fania, et al. Biomedicines. 2020 Nov;8(11):449. PMC7690754, F17
Text mining of the figure suggests these Homo sapiens genes: SMO, PTCH1, SUFU, HHIP, EGF, NOTCH1, PBK, LATS1, LATS2, CAT

Caption: Pathways involved in BCC pathogenesis. (A) Canonical Hedgehog (HH) pathway is involved in epidermal physiology. Extracellular HH ligands bind to PTCH1 receptor relieving the inhibition of smoothened (SMO) by PTCH1 itself. SMO activates a signaling cascade of interacting proteins, including suppressor of fused (SUFU), resulting in activation of GLI family of transcription factors. The HH target genes include GLI1, PTCH1, and HH interacting protein (HHIP1) that regulate the pathway itself (B,C) Aberrant activation of HH pathway is a tumor-driver in BCC pathogenesis. Human BCCs may display loss or inactivating mutation in PTCH1 or SUFU, as well as activating mutations in SMO or GLI. However, activation of noncanonical HH pathways (e.g., EGFR, IGF, TGFβ pathways) may contribute to BCC development by transcription or post-translational modification of GLI bypassing the HH-mediated SMO activation. GLI activity is regulated positively by RAS, TGFβ, PI3K/AKT, NF-kB, and aPKCι/λ, and negatively by p53 and PKA. (D) Mutations in other genes have been implicated in BCC development, including components of WNT, Notch1, and Hippo pathways. Canonical WNT pathway is required for HH pathway-driven development of BCCs in a mouse model. WNT pathway activation has been identified in human BCCs that exhibit overexpression of WNT proteins and nuclear localization of β-catenin. Although Notch1 cannot be considered a tumor driver, its inhibition promotes tumor persistence in PTCH1 conditional mice whereas its activation induces tumor regression. In fact, human BCCs display inactivating mutation of Notch1 that is a regulator of epidermal differentiation. Inactivating mutations in LATS1/2 and PTPN14 genes of Hippo pathway have been found in human BCCs. Those mutations induce nuclear translocation of YAP and, in turn, cell proliferation. Activated or inactivated pathways are reported in orange or green, respectively [].
